Pathway figure: Systemic effects of OMVs derived from oral bacteria
Paper: Outer Membrane Vesicles Derived from Oral Bacteria Act as a Dagger in Host Immunity: Insight Tips from Local Diseases to Systemic Effects. Xinyue Zhang, et al. Int J Biol Sci. 2025;21(14). PMC12594592, F5

Caption: Systemic effects of OMVs derived from oral bacteria. OMVs from oral bacteria can diffuse and affect the nervous system, circulatory system, endocrine system, and immune system. (A). In the circulatory system, gingipains in P. gingivalis OMVs can reduce PECAM-1 on the surface of HMEC-1 cells and increase vascular permeability. P. gingivalis OMVs also promote the calcification of VSMCs through the ERK1/2-Runx2 pathway. (B). In the endocrine system, P. gingivalis OMVs inhibit the AKT/GSK-3β pathway and reduce the insulin sensitivity of HepG2 cells through gingipains, leading to alterations in glucose metabolism in the liver. (C). In the immune system, A-LPS on the surface of P. gingivalis OMVs may participate in PPAD sorting, and increased PPAD is potentially associated with the occurrence of RA. (D). In the nervous system, P. gingivalis OMVs can lead to neuroinflammation by promoting the expression of proinflammatory factors in HMC3 cells, Tau phosphorylation, and NLRP3 inflammasome production. OMVs from T. denticola may help form mini-biofilm aggregates. A. actinomycetemcomitans OMVs may cross the BBB and promote the expression of the proinflammatory factor TNF-α
